MNXR159645: Galactolipid acylhydrolase (MGDG)(16:1(9Z)/16:0)

Reaction: hexadecanoate (MNXM108) + Galactosylglycerol (MNXM1102734) + (9Z)-hexadecenoate (MNXM1107900) = 1,2-Diacyl-3-O-galactosyl-sn-glycerol(16:1(9Z)/16:0) (MNXM1093366) + 2 H2O (WATER)
Not balanced or not checked.
Compounds:
- hexadecanoate (MNXM108; chebi:7896), C16H31O2, charge -1, SMILES CCCCCCCCCCCCCCCC(=O)[O-]
- Galactosylglycerol (MNXM1102734; biggM:ggl)
- (9Z)-hexadecenoate (MNXM1107900; chebi:32372), C16H29O2, charge -1, SMILES CCCCCC/C=C\CCCCCCCC(=O)[O-]
- 1,2-Diacyl-3-O-galactosyl-sn-glycerol(16:1(9Z)/16:0) (MNXM1093366; biggM:mgdg1619Z160)
- H2O (WATER; mnx:WATER), H2O, charge 0, SMILES [H]O[H]

The same reaction in each source database:
- BiGG MGDGH_HDE_PALM_h (Galactolipid acylhydrolase (MGDG)(16:1(9Z)/16:0)): Galactosylglycerol C9H18O8 + 2 H+ + Hexadecanoate (n-C16:0) + Hexadecenoate (n-C16:1) = 2 H2O H2O + 1,2-Diacyl-3-O-galactosyl-sn-glycerol(16:1(9Z)/16:0)
